MNXR204838: reaction in the MetaNetX namespace

Reaction: GDP (MNXM1103285) + Leb glycolipid (MNXM1563970) = GDP-L-fucose (MNXM1364175) + Type IH glycolipid (MNXM1563972)
Not balanced or not checked.
Compounds:
- GDP (MNXM1103285; chebi:58189), C10H12N5O11P2, charge -3, SMILES NC1=NC2=C(N=CN2[C@@H]2O[C@H](COP(=O)([O-])OP(=O)([O-])[O-])[C@@H](O)[C@H]2O)C(=O)N1
- Leb glycolipid (MNXM1563970; vmhM:fucfucgalacglcgalgluside_hs), C57H99N2O31*, charge 0, SMILES [*]C(=O)N[C@@H](CO[C@@H]1O[C@H](CO)[C@@H](O[C@@H]2O[C@H](CO)[C@H](O)[C@H](O[C@@H]3O[C@H](CO)[C@@H](O[C@@H]4O[C@@H](C)[C@@H](O)[C@@H](O)[C@@H]4O)[C@H](O[C@@H]4O[C@H](CO)[C@H](O)[C@H](O)[C@H]4O[C@@H]4O[C@@H](C)[C@@H](O)[C@@H](O)[C@@H]4O)[C@H]3NC(C)=O)[C@H]2O)[C@H](O)[C@H]1O)[C@H](O)/C=C/CCCCCCCCCCCCC
- GDP-L-fucose (MNXM1364175; chebi:17009), C16H25N5O15P2, charge 0, SMILES C[C@@H]1OC(OP(=O)(O)OP(=O)(O)OC[C@H]2O[C@@H](N3C=NC4=C3N=C(N)NC4=O)[C@H](O)[C@@H]2O)[C@@H](O)[C@H](O)[C@@H]1O
- Type IH glycolipid (MNXM1563972; vmhM:fucgalacglcgalgluside_hs), C51H89N2O27*, charge 0, SMILES [*]C(=O)N[C@@H](CO[C@@H]1O[C@H](CO)[C@@H](O[C@@H]2O[C@H](CO)[C@H](O[C@@H]3O[C@H](CO)[C@@H](O)[C@H](O[C@@H]4O[C@H](CO)[C@H](O)[C@H](O)[C@H]4O[C@@H]4O[C@@H](C)[C@@H](O)[C@@H](O)[C@@H]4O)[C@H]3NC(C)=O)[C@H](O)[C@H]2O)[C@H](O)[C@H]1O)[C@H](O)/C=C/CCCCCCCCCCCCC

The same reaction in each source database:
- VMH FUT34g: Type IH glycolipid + GDP-L-fucose(2-) => h + GDP + Leb glycolipid
